Variant: MIB1 mutation
KEGG variant 57534v1, Homo sapiens
Type: Loss of function
Gene: MIB1  E3 ubiquitin-protein ligase MIB1

## Variations
- mutations; OmimVar: 608677

## Networks
- NOTCH signaling (nt06511)

## Diseases
- Left ventricular noncompaction (H01216)

## References
- Zhou B et al. Notch signaling pathway: architecture, disease, and therapeutics. Signal Transduct Target Ther 7:95 (2022) PMID:35332121
